Reaction: NAD+ + Acetyl-protein <-> Nicotinamide + Protein + O-Acetyl-ADP-ribose (SABIO-RK)

Homo sapiens: In linear amides (EC 3.5.1).
  Acetyl-protein + NAD+ => O-Acetyl-ADP-ribose + Nicotinamide + Protein; recombinant; pH 7.5, 37 °C; concentration(NAD+) 0.001 M, concentration(Acetyl-protein) 0 to 0.00075 M, kcat 0.039 ± 0.001 s^-1, kcat/Km(Acetyl-protein) 1000 M^-1 s^-1, Km(Acetyl-protein) 3.8e-05 ± 4e-06 M
  NAD+ + Acetyl-protein => Protein + O-Acetyl-ADP-ribose + Nicotinamide; recombinant; pH 7.5, 37 °C; kcat/Km(Acetyl-protein) 160 M^-1 s^-1, concentration(NAD+) 0.001 M, kcat 0.03 ± 0.001 s^-1, Km(Acetyl-protein) 0.00019 ± 1.4e-05 M, concentration(Acetyl-protein) 0 to 0.00075 M
  NAD+ + Acetyl-protein => Nicotinamide + Protein + O-Acetyl-ADP-ribose; recombinant; pH 7.5, 37 °C; concentration(NAD+) 0.001 M, Km(Acetyl-protein) 5e-05 ± 9e-06 M, concentration(Acetyl-protein) 0 to 0.00075 M, kcat/Km(Acetyl-protein) 240 M^-1 s^-1, kcat 0.012 ± 0.001 s^-1
Homo sapiens: In linear amides (EC 3.5.1), SIRT2 (Q8IXJ6). Source: Mechanism of nicotinamide inhibition and transglycosidation by Sir2 histone/protein deacetylases (PMID 14522996).
  Acetyl-protein + NAD+ => O-Acetyl-ADP-ribose + Protein + Nicotinamide; rate law Noncompetitive inhibition; pH 7.5, 37 °C; concentration(Acetyl-protein) 0.0003 M, concentration(Nicotinamide) 3e-06 to 0.001 M, concentration(NAD+) 0.0005 M, Ki(Nicotinamide) 3.39e-05 ± 1.3e-06 M, concentration(unknown compound) 2e-07 M
  NAD+ + Acetyl-protein => Nicotinamide + Protein + O-Acetyl-ADP-ribose; rate law Michaelis-Menten; pH 7.5, 37 °C; concentration(Acetyl-protein) 0.0003 M, kcat 2.4 ± 0.3 s^-1, Km(Nicotinamide) 3.78e-05 ± 4.1e-06 M, concentration(NAD+) 0.0005 M, concentration(Nicotinamide) 3e-06 to 0.001 M
Homo sapiens: In linear amides (EC 3.5.1), SIRT2 (Q8IXJ6). Source: Substrate specificity and kinetic mechanism of the Sir2 family of NAD+-dependent histone/protein deacetylases (PMID 15274642).
  Acetyl-protein + Acetyl-protein + NAD+ => O-Acetyl-ADP-ribose + Protein + Nicotinamide; rate law Michaelis-Menten; recombinant; pH 7.5, 37 °C; Km(Acetyl-protein) 2.4e-05 ± 4.2e-06 M, kcat 0.24 ± 0.03 s^-1, kcat/Km(Acetyl-protein) 1e+04 ± 2200 M^-1 s^-1
  NAD+ + Acetyl-protein + Acetyl-protein => Nicotinamide + O-Acetyl-ADP-ribose + Protein; rate law Michaelis-Menten; recombinant; pH 7.5, 37 °C; kcat/Km(Acetyl-protein) 1300 ± 130 M^-1 s^-1, kcat 0.24 ± 0.03 s^-1, Km(Acetyl-protein) 9e-05 ± 1.5e-05 M
  NAD+ + Acetyl-protein + Acetyl-protein => Protein + Nicotinamide + O-Acetyl-ADP-ribose; rate law Michaelis-Menten; recombinant; pH 7.5, 37 °C; Km(Acetyl-protein) 4.8e-05 ± 1.9e-05 M, kcat 0.24 ± 0.03 s^-1, kcat/Km(Acetyl-protein) 3600 ± 960 M^-1 s^-1
  Acetyl-protein + NAD+ + Acetyl-protein => O-Acetyl-ADP-ribose + Protein + Nicotinamide; rate law Michaelis-Menten; recombinant; pH 7.5, 37 °C; kcat/Km(Acetyl-protein) 7200 ± 1400 M^-1 s^-1, Km(Acetyl-protein) 2.49e-05 ± 6.2e-06 M, kcat 0.24 ± 0.03 s^-1
  Acetyl-protein + NAD+ + Acetyl-protein => Nicotinamide + Protein + O-Acetyl-ADP-ribose; rate law Michaelis-Menten; recombinant; pH 7.5, 37 °C; kcat 0.24 ± 0.03 s^-1, kcat/Km(Acetyl-protein) 9400 ± 1200 M^-1 s^-1, Km(Acetyl-protein) 2.55e-05 ± 1e-06 M
  NAD+ + Acetyl-protein + Acetyl-protein => Protein + Nicotinamide + O-Acetyl-ADP-ribose; rate law Michaelis-Menten; recombinant; pH 7.5, 37 °C; Km(Acetyl-protein) 0.000141 ± 9.7e-05 M, kcat 0.24 ± 0.03 s^-1, kcat/Km(Acetyl-protein) 2900 ± 960 M^-1 s^-1
  NAD+ + Acetyl-protein + Acetyl-protein => O-Acetyl-ADP-ribose + Nicotinamide + Protein; rate law Michaelis-Menten; recombinant; pH 7.5, 37 °C; Km(Acetyl-protein) 5.4e-05 ± 2.3e-05 M, kcat 0.24 ± 0.03 s^-1, kcat/Km(Acetyl-protein) 3930 ± 260 M^-1 s^-1
  Acetyl-protein + Acetyl-protein + NAD+ => Nicotinamide + Protein + O-Acetyl-ADP-ribose; rate law Noncompetitive product inhibition; recombinant; pH 7.5, 37 °C; concentration(Nicotinamide) 0 to 0.0001 M, concentration(Acetyl-protein) 0.0012 M, concentration(NAD+) 3e-05 to 0.0008 M, Ki(Nicotinamide) 1.46e-05 ± 2.2e-06 M, Km(NAD+) 8.26e-05 ± 1.83e-05 M, Ki(Nicotinamide) 6.05e-05 ± 1.21e-05 M
  Acetyl-protein + Acetyl-protein + NAD+ => Protein + Nicotinamide + O-Acetyl-ADP-ribose; rate law Noncompetitive product inhibition; recombinant; pH 7.5, 37 °C; Km(Acetyl-protein) 9e-05 ± 1.5e-05 M, Ki(Nicotinamide) 5.8e-05 ± 3.1e-06 M, concentration(Nicotinamide) 0 to 0.0001 M, Ki(Nicotinamide) 3.43e-05 ± 6.4e-06 M, concentration(Acetyl-protein) 4e-05 to 0.0008 M, concentration(NAD+) 0.0012 M
  Acetyl-protein + NAD+ + Acetyl-protein => O-Acetyl-ADP-ribose + Protein + Nicotinamide; rate law Noncompetitive product inhibition; recombinant; pH 7.5, 37 °C; Ki(Protein) 0.0025 ± 0.0005 M, concentration(NAD+) 2.5e-05 to 0.0005 M, Km(NAD+) 8.26e-05 ± 1.83e-05 M, Ki(Protein) 0.000891 ± 0.000162 M, concentration(Protein) 0 to 0.0012 M
  Acetyl-protein + Acetyl-protein + NAD+ => Protein + Nicotinamide + O-Acetyl-ADP-ribose; rate law Competitive product inhibition; recombinant; pH 7.5, 37 °C; Km(Acetyl-protein) 9e-05 ± 1.5e-05 M, concentration(Acetyl-protein) 5e-07 to 4.5e-05 M, Ki(Protein) 0.000194 ± 6.5e-05 M, concentration(Protein) 0 to 0.009 M
  NAD+ + Acetyl-protein + Acetyl-protein => O-Acetyl-ADP-ribose + Nicotinamide + Protein; inhibited by ADPribose; rate law Noncompetitive inhibition; recombinant; pH 7.5, 37 °C; concentration(NAD+) 3e-05 to 0.001 M, Km(NAD+) 8.26e-05 ± 1.83e-05 M, Ki(ADPribose) 0.00133 ± 0.00018 M, Ki(ADPribose) 0.000657 ± 0.000182 M, concentration(ADPribose) 0 to 0.003 M, concentration(Acetyl-protein) 0.0012 M
  Acetyl-protein + NAD+ + Acetyl-protein => Protein + O-Acetyl-ADP-ribose + Nicotinamide; inhibited by ADPribose; rate law Noncompetitive inhibition; recombinant; pH 7.5, 37 °C; concentration(NAD+) 0.0012 M, concentration(Acetyl-protein) 3e-05 to 0.0012 M, Km(Acetyl-protein) 9e-05 ± 1.5e-05 M, Ki(ADPribose) 0.00262 ± 0.00031 M, concentration(ADPribose) 0 to 0.0065 M, Ki(ADPribose) 0.00128 ± 0.00028 M
  Acetyl-protein + Acetyl-protein + NAD+ => O-Acetyl-ADP-ribose + Nicotinamide + Protein; inhibited by carba-NAD+; rate law Noncompetitive inhibition; recombinant; pH 7.5, 37 °C; concentration(NAD+) 2.5e-05 to 0.001 M, Ki(carba-NAD+) 0.00017 ± 2e-05 M, Km(NAD+) 8.26e-05 ± 1.83e-05 M, Ki(carba-NAD+) 0.00021 ± 2e-05 M, concentration(carba-NAD+) 0 to 0.0005 M
  Acetyl-protein + NAD+ + Acetyl-protein => Nicotinamide + O-Acetyl-ADP-ribose + Protein; rate law Michaelis-Menten; recombinant; pH 7.5, 37 °C; Km(NAD+) 8.26e-05 ± 1.83e-05 M, concentration(NAD+) 2.5e-05 to 0.0004 M
Saccharomyces cerevisiae: In linear amides (EC 3.5.1).
  NAD+ + Acetyl-protein => O-Acetyl-ADP-ribose + Nicotinamide + Protein; rate law Noncompetitive inhibition; pH 7.5, 37 °C; concentration(unknown compound) 2e-07 M, concentration(Nicotinamide) 3e-06 to 0.001 M, concentration(Acetyl-protein) 0.0003 M, Ki(Nicotinamide) 0.000298 ± 2.5e-05 M, concentration(NAD+) 0.0005 M
  NAD+ + Acetyl-protein => Nicotinamide + O-Acetyl-ADP-ribose + Protein; rate law Michaelis-Menten; recombinant; pH 8, 30 °C; concentration(unknown compound) 0.05 mg/ml, Km(NAD+) 2.97e-05 ± 2.7e-06 M, concentration(NAD+) 0 to 0.0003 M
  Acetyl-protein + NAD+ => O-Acetyl-ADP-ribose + Protein + Nicotinamide; rate law Michaelis-Menten; recombinant; pH 8, 30 °C; concentration(unknown compound) 0.01 mg/ml, concentration(NAD+) 0 to 0.0003 M, Km(NAD+) 1.5e-05 ± 1.9e-06 M
Saccharomyces cerevisiae: In linear amides (EC 3.5.1), SIR2 (P06700). Source: Substrate specificity and kinetic mechanism of the Sir2 family of NAD+-dependent histone/protein deacetylases (PMID 15274642).
  Acetyl-protein + NAD+ + Acetyl-protein => Protein + O-Acetyl-ADP-ribose + Nicotinamide; rate law Michaelis-Menten; recombinant; pH 7.5, 37 °C; kcat/Km(Acetyl-protein) 2800 ± 480 M^-1 s^-1, Km(Acetyl-protein) 0.000239 M
  Acetyl-protein + Acetyl-protein + NAD+ => O-Acetyl-ADP-ribose + Nicotinamide + Protein; rate law Michaelis-Menten; recombinant; pH 7.5, 37 °C; kcat/Km(Acetyl-protein) 1600 ± 100 M^-1 s^-1, Km(Acetyl-protein) 0.00042 ± 4e-05 M, kcat 0.67 ± 0.04 s^-1
  Acetyl-protein + Acetyl-protein + NAD+ => O-Acetyl-ADP-ribose + Nicotinamide + Protein; rate law Michaelis-Menten; recombinant; pH 7.5, 37 °C; kcat/Km(Acetyl-protein) 4200 ± 1000 M^-1 s^-1, kcat 0.67 ± 0.04 s^-1, Km(Acetyl-protein) 0.00014 ± 3.2e-05 M
  Acetyl-protein + NAD+ + Acetyl-protein => O-Acetyl-ADP-ribose + Protein + Nicotinamide; rate law Michaelis-Menten; recombinant; pH 7.5, 37 °C; kcat/Km(Acetyl-protein) 1.28e+04 ± 3000 M^-1 s^-1, Km(Acetyl-protein) 5.4e-05 ± 1.7e-05 M, kcat 0.67 ± 0.04 s^-1
  Acetyl-protein + NAD+ + Acetyl-protein => O-Acetyl-ADP-ribose + Nicotinamide + Protein; rate law Michaelis-Menten; recombinant; pH 7.5, 37 °C; kcat 0.67 ± 0.04 s^-1, Km(Acetyl-protein) 1.7e-05 ± 5e-06 M, kcat/Km(Acetyl-protein) 4.38e+04 ± 6300 M^-1 s^-1
  Acetyl-protein + NAD+ + Acetyl-protein => O-Acetyl-ADP-ribose + Protein + Nicotinamide; rate law Michaelis-Menten; recombinant; pH 7.5, 37 °C; Km(Acetyl-protein) 0.000105 ± 1.5e-05 M, kcat 0.085 ± 0.04 s^-1, kcat/Km(Acetyl-protein) 810 ± 87 M^-1 s^-1
  Acetyl-protein + Acetyl-protein + NAD+ => O-Acetyl-ADP-ribose + Nicotinamide + Protein; rate law Michaelis-Menten; recombinant; pH 7.5, 37 °C; Km(NAD+) 2.93e-05 ± 8.6e-06 M, concentration(NAD+) 2.5e-05 to 0.0004 M
Saccharomyces cerevisiae: In linear amides (EC 3.5.1), HST1 (P53685). Source: NAD+-dependent deacetylase Hst1p controls biosynthesis and cellular NAD+ levels in Saccharomyces cerevisiae (PMID 12972620).
  Acetyl-protein + NAD+ => Protein + O-Acetyl-ADP-ribose + Nicotinamide; rate law Michaelis-Menten; recombinant; pH 8, 30 °C; concentration(unknown compound) 0.1 mg/ml, Km(NAD+) 9.42e-05 ± 5.4e-06 M, concentration(NAD+) 0 to 0.0003 M
Saccharomyces cerevisiae: In linear amides (EC 3.5.1), HST2 (P53686). Source: Mechanism of nicotinamide inhibition and transglycosidation by Sir2 histone/protein deacetylases (PMID 14522996).
  Acetyl-protein + NAD+ => Nicotinamide + Protein + O-Acetyl-ADP-ribose; rate law Michaelis-Menten; pH 7.5, 37 °C; concentration(Acetyl-protein) 0.0003 M, kcat 3.3 ± 0.2 s^-1, concentration(Nicotinamide) 3e-06 to 0.001 M, Km(Nicotinamide) 0.000446 ± 1.8e-05 M, concentration(NAD+) 0.0005 M
  Acetyl-protein + NAD+ => Nicotinamide + Protein + O-Acetyl-ADP-ribose; rate law Michaelis-Menten; pH 7.3, 37 °C; kcat 0.33 ± 0.02 s^-1, concentration(Nicotinamide) 5e-05 M, concentration(NAD+) 0.0005 M, concentration(Acetyl-protein) 0.0003 M
Saccharomyces cerevisiae: In linear amides (EC 3.5.1), HST2 (P53686). Source: Substrate specificity and kinetic mechanism of the Sir2 family of NAD+-dependent histone/protein deacetylases (PMID 15274642).
  NAD+ + Acetyl-protein + Acetyl-protein => Protein + O-Acetyl-ADP-ribose + Nicotinamide; rate law Michaelis-Menten; recombinant; pH 7.5, 37 °C; Km(Acetyl-protein) 2.8e-07 ± 1e-08 M, kcat 0.32 ± 0.08 s^-1, kcat/Km(Acetyl-protein) 7.18e+05 ± 3.6e+04 M^-1 s^-1
  Acetyl-protein + Acetyl-protein + NAD+ => Protein + O-Acetyl-ADP-ribose + Nicotinamide; rate law Michaelis-Menten; recombinant; pH 7.5, 37 °C; kcat 0.32 ± 0.08 s^-1
  NAD+ + Acetyl-protein + Acetyl-protein => O-Acetyl-ADP-ribose + Nicotinamide + Protein; rate law Michaelis-Menten; recombinant; pH 7.5, 37 °C; Km(Acetyl-protein) 4.3e-06 ± 1e-06 M, kcat/Km(Acetyl-protein) 5.67e+04 ± 1e+04 M^-1 s^-1
  Acetyl-protein + NAD+ + Acetyl-protein => Nicotinamide + Protein + O-Acetyl-ADP-ribose; rate law Michaelis-Menten; recombinant; pH 7.5, 37 °C; Km(NAD+) 2.3e-06 ± 6e-07 M, concentration(NAD+) 2.5e-05 to 0.0004 M